# SAFB2 (scaffold attachment factor B2)

Organism: Homo sapiens
Source: PhosphoSitePlus regulatory sites

Modified sites with a known effect (1):
- K225 monomethylation: DILGETCkSEPVKEE | function: molecular association, regulation | protein binding: L3MBTL iso4 (induced) | PMID 23583077

Protein type: Nuclear receptor co-regulator; RNA-binding
UniProt: Q14151
